cyp19a1b (ZFIN:ZDB-GENE-001103-4)
GO-CAM causal activity model. Organism: Danio rerio.

Annotated activities:
- cyp19a1b acts causally upstream of or within response to xenobiotic stimulus [PMID 19095286]
- cyp19a1b acts causally upstream of or within response to estradiol [PMID 18041942, PMID 19095286]
- cyp19a1b acts causally upstream of or within response to steroid hormone [PMID 15803511, PMID 18041942]
- cyp19a1b acts causally upstream of or within response to estrogen [DOI:10.1023/B:FISH.0000030466.23085.9, PMID 16458310, PMID 16698076]